Pathway figure: Simplified biosynthetic pathway for aflatoxin (AF) and sterigmatocystin (ST) and predicted pathway for dothistromin (DOT) showing key intermediates and chemical structures of pathway products
Paper: Genetics of Dothistromin Biosynthesis of Dothistroma septosporum: An Update. Arne Schwelm, et al. Toxins (Basel). 2010 Nov;2(11):2680-2698. PMC3153176, F1

Caption: Simplified biosynthetic pathway for aflatoxin (AF) and sterigmatocystin (ST) and predicted pathway for dothistromin (DOT) showing key intermediates and chemical structures of pathway products. Probable sites of action of the currently known dothistromin genes (left), and their AF and ST orthologs, are indicated. Some other biosynthetic genes expected to be present in D. septosporum are indicated in grey, with old AF gene names in parenthesis for clarification.
